Ortholog: PTK7 protein tyrosine kinase 7
KEGG ortholog K05127
Symbol: PTK7, CCK4
EC: 2.7.10.1

[Functional classification]
- KEGG Orthology (KO) > Brite Hierarchies > Protein families: metabolism > Protein kinases
- KEGG Orthology (KO) > Brite Hierarchies > Protein families: signaling and cellular processes > Exosome
- Enzymes > 2. Transferases > 2.7  Transferring phosphorus-containing groups > 2.7.10  Protein-tyrosine kinases > 2.7.10.1  receptor protein-tyrosine kinase
- Protein kinases > Receptor tyrosine kinases (RTK) > CCK family
- Exosome > Exosomal proteins > Exosomal proteins of haemopoietic cells  (B-cell, T-cell, DC-cell, reticulocyte, and mast cell)

[Genes in model organisms]
- Homo sapiens (human): PTK7
- Mus musculus (house mouse): Ptk7
- Drosophila melanogaster (fruit fly): otk
- Rattus norvegicus (rat): Ptk7

[References]
- Pulido D et al. Dtrk, a Drosophila gene related to the trk family of neurotrophin receptors, encodes a novel class of neural cell adhesion molecule. EMBO J 11:391-404 (1992) PMID:1371458
- Peradziryi H et al. The many roles of PTK7: a versatile regulator of cell-cell communication. Arch Biochem Biophys 524:71-6 (2012) doi:10.1016/j.abb.2011.12.019
